ANXA2 (annexin A2)
Signalling relations curated in SPIKE. Organism: Homo sapiens.

- Upstream: ATM regulates (effect not stated) ANXA2 by phosphorylation. Shelly
- Interacts with: BCAR3 (Y2H) [PMID 17145710, 17353931]; CEACAM1 (IP) [PMID 16189514]; PLAT (IP) [PMID 16189514]; PPM1B (Y2H) [PMID 17145710, 17353931]; PPP2CB (IP) [PMID 17353931]; ACTB (Y2H) [PMID 17145710]; VCL (IP) [PMID 16189514]; YWHAZ [PMID 15161933]; MCC (Y2H) [PMID 17145710]; TNIK (Y2H) [PMID 17145710]; S100A6 (IP) [PMID 16189514]; EIF6 (Y2H) [PMID 17145710, 17353931]; CSH1 (Y2H) [PMID 17145710]; CTSB (IP) [PMID 16189514]; IKBKE (Y2H) [PMID 17145710, 17353931]; LYPLA1 (IP) [PMID 16189514]; GABARAPL2 (Y2H) [PMID 17145710, 17353931]; EIF1B (Y2H) [PMID 17145710]; SRC (IP) [PMID 16189514]; S100A10 (IP) [PMID 16189514]; GRB2 (IP) [PMID 16189514]; MAP3K4 [PMID 15601262]; H2AX (IP) [PMID 20000738]; HLA-B (Y2H) [PMID 17145710, 17353931]; TRAF6 (Y2H) [PMID 17145710, 17353931]
- Interacts with: ARF6 (Y2H) [PMID 17145710]; PHB1 (IP) [PMID 16189514]; PAK2 (Y2H) [PMID 17145710, 17353931]; PCNA (IP) [PMID 16189514]; FTSJ1 (Y2H) [PMID 17145710, 17353931]